Pathway figure: Pharmacological targets for the induction of ferroptosis: Focus on Neuroblastoma and Glioblastoma
Paper: Pharmacological targets for the induction of ferroptosis: Focus on Neuroblastoma and Glioblastoma. Luciano Ferrada, et al. Front Oncol. 2022;12:858480. PMC9313589, F2
Possible Homo sapiens genes, matched automatically to the figure's text: MLKL, RIPK3, BAX, GPX4
Possible Mus musculus genes, matched automatically to the figure's text: Mlkl, Ripk3, Bax, Gpx4

Caption: System dependence in cancer cells. Under physiological conditions, the nonessential amino acid cysteine ​​is present as cystine due to the extracellular oxidative environment. To maintain a stable intracellular cysteine ​​level, the presence of the cystine/glutamate antiporter (system ) is necessary. Interestingly, genetic deletion of system does not produce any damage in animals, suggesting that normal cells do not depend on this antiporter to maintain the intracellular cysteine ​​level. In line with this idea, compensatory mechanisms, such as the transsulfuration pathway, may exist for the recovery of the intracellular cysteine level (A). Conversely, it has been widely described that tumor cells have a high dependence on system for the cellular uptake of cysteine ​​ (B). Pharmacological inhibition of this antiporter results in the depletion of intracellular cysteine, inducing an abrupt decrease in the GSH level, which ultimately triggers inactivation of GPX4, the main hydroperoxidase in the cell. Inactivation of GPX4 due to inhibition of system results in an overwhelming overload of lipid ROS that ultimately induces tumor death by ferroptosis (B). Interestingly, it has been determined that inhibition of system can induce tumor death both in vitro and in vivo, identifying this antiporter as a potential therapeutic target for cancer.
